Lesiczka2024 - Genome-scale Metabolic Model Midichloria mitochondrii (BioModels MODEL2404170001): Arginine and proline metabolism
Organism: Candidatus Midichloria mitochondrii
13 reactions and 6 genes.
The model assigns no subsystems; reactions are grouped by the KEGG pathway of their KEGG reaction, so a group may be only a fragment of its pathway.

- Gamma-glutamyl-gamma aminobutyric acid + H2O -> 4-Aminobutanoate + L-Glutamate in the cytosol. Gamma-glutamyl-gamma-aminobutyric acid hydrolase (EC 3.5.1.94), encoded by Ir9_Mm_01236.
- ATP + L-Glutamate + Ammonium -> ADP + L-Glutamine + H+ + Phosphate in the cytosol. Glutamine synthetase (EC 6.3.1.2), encoded by Ir9_Mm_01275.
- L-Glutamine + H2O -> L-Glutamate + Ammonium in the cytosol. Glutaminase (EC 1.4.1.13, 1.4.7.1, 3.5.1.2, 3.5.1.38, 4.3.3.6, 6.3.4.2, 6.3.5.2, 6.3.5.4, 6.3.5.5), encoded by Ir9_Mm_00155.
- ATP + L-Glutamate -> ADP + L-Glutamate 5-phosphate in the cytosol. Glutamate 5-kinase (EC 2.7.2.11), no gene assigned.
- L-Glutamate 5-phosphate + H+ + NADPH -> L-Glutamate 5-semialdehyde + NADP+ + Phosphate in the cytosol. Glutamate-5-semialdehyde dehydrogenase (EC 1.2.1.41), no gene assigned.
- L-Glutamate 5-semialdehyde + H2O + NAD+ -> L-Glutamate + 2 H+ + NADH in the cytosol. PUTA3 (EC 1.2.1.88, 1.5.1.12), encoded by Ir9_Mm_00352.
- L-Glutamate + H2O + NAD+ <-> 2-Oxoglutarate + H+ + NADH + Ammonium in the cytosol. Glutamate dehydrogenase  NAD (EC 1.4.1.2, 1.4.1.3, 1.4.1.4), encoded by Ir9_Mm_00577.
- Trans 4 Hydroxy L proline + NAD+ <-> L 1 Pyrroline 3 hydroxy 5 carboxylate + 2 H+ + NADH in the cytosol. Trans-4-Hydroxy-L-proline:NAD+ 5-oxidoreductase Arginine and proline metabolism EC:1.5.1.2 (EC 1.5.1.12), no gene assigned.
- L 1 Pyrroline 3 hydroxy 5 carboxylate + 2 H2O + NAD+ -> L erythro 4 Hydroxyglutamate + H+ + NADH in the cytosol. L-1-pyrroline-3-hydroxy-5-carboxylate dehydrogenase (EC 1.2.1.88, 1.5.1.12), encoded by Ir9_Mm_00353.
- L 4 Hydroxyglutamate semialdehyde + H2O + NAD+ <-> L erythro 4 Hydroxyglutamate + 2 H+ + NADH in the cytosol. 4HGLSD (EC 1.2.1.88), no gene assigned.
- L 1 Pyrroline 3 hydroxy 5 carboxylate + H2O + H+ <-> L 4 Hydroxyglutamate semialdehyde in the cytosol. PHCHGS, no gene assigned.
- FAD + L-Proline -> 1-Pyrroline-5-carboxylate + FADH2 + H+ in the cytosol. Proline dehydrogenase (EC 1.5.-.-, 1.5.99.8), encoded by Ir9_Mm_00352 or Ir9_Mm_00353.
- 1-Pyrroline-5-carboxylate + 2 H2O + NAD+ -> L-Glutamate + H+ + NADH in the cytosol. 1-pyrroline-5-carboxylate dehydrogenase (EC 1.2.1.88, 1.5.1.12), encoded by Ir9_Mm_00352 or Ir9_Mm_00353.

Genes: Ir9_Mm_01236, Ir9_Mm_01275, Ir9_Mm_00577, Ir9_Mm_00155, Ir9_Mm_00352, Ir9_Mm_00353